Complex: Cav1.1 voltage-gated calcium channel complex, CACNA2D1-CACNB1-CACNG1 variant
Organism: Oryctolagus cuniculus
Complex Portal accession: CPX-3189
Also called: Skeletal muscle dihydropyridin receptor complex; Skeletal muscle VGCC complex; Cav1.1 L‐type channel complex
Assembly: Heteropentamer

Voltage‐gated calcium channel which reacts to membrane depolarization by opening to allow Ca2+ to move down an electrochemical gradient. The L-type, high voltage-activated Cav1.1 channel is responsible for the excitation-contraction coupling that causes contraction of skeletal muscles in response to changes in membrane potential, relaying an excitatory depolarization in the T-tubular membrane to the calcium release channel in the sarcoplasmic membrane. The action potential-induced conformational changes of the complex activates the type 1 ryanodine receptor ( [RyR1: CPX-3135, RyR3: CPX-3162]), which releases Ca2+ from the sarcoplasmic reticulum, triggering muscle contraction.

Properties: The transmembrane regions of the alpha1 subunits all share the canonical voltage-gated ion channel fold, consisting of four homologous repeats, each containing six transmembrane helices (S1-S6), are interwoven in a domain-swapped manner. The four sets of S5 and S6 segments enclose the central pore domain, which is responsible for the selective Ca2+ permeation. The S1-S4 segments in each repeat constitute the voltage sensing domains that undergo conformational shifts in response to membrane potential changes, transmitting the electric signals to pore gating. Beta subunits bind via their guanylate kinase domain to the alpha1 subunit, increasing folding of the channels and protecting the channels from endoplasmic reticulum (ER)‐associated proteasomal degradation. The alpha2delta subunit produces an additional increase in current density

Gene Ontology: L-type voltage-gated calcium channel complex (GO:1990454); calcium ion binding (GO:0005509); voltage-gated calcium channel activity (GO:0005245); positive regulation of muscle contraction (GO:0045933); calcium ion transmembrane transport (GO:0070588)

Components:
1. CACNA1S (Voltage-dependent L-type calcium channel subunit alpha-1S, UniProt P07293), 1 copy
2. CACNA2D1 processed chain (Voltage-dependent calcium channel subunit alpha-2/delta-1, UniProt P13806-PRO_0000005007), 1 copy
3. CACNA2D1 processed chain (Voltage-dependent calcium channel subunit alpha-2/delta-1, UniProt P13806-PRO_0000005008), 1 copy
4. CACNB1 (Voltage-dependent L-type calcium channel subunit beta-1, UniProt P19517), 1 copy
5. CACNG1 (Voltage-dependent calcium channel gamma-1 subunit, UniProt P19518), 1 copy

Rhea reactions: RHEA:29671
PDB structures: 5GJV
EMDB maps: EMD-9513
Evidence: physical interaction evidence used in manual assertion (ECO:0000353); intact:EBI-9683762
References: PMID 15111104, PMID 16382099, PMID 27580036, PMID 27273705